Biosynthesis of citrulassin E in Streptomyces glaucescens

Organism: Streptomyces glaucescens (NCBI taxon 1907)
Biosynthetic class: ribosomal, RiPP
Locus: NZ_CP009438.1, positions 7071769-7076321
Annotation: completeness unknown, quality questionable.

Compounds
- citrulassin E

Genes, in cluster order
- SGLAU_RS35025 (WP_107408983.1; 36 aa, + strand): keywimysin-related RiPP
- SGLAU_RS30630 (WP_043505821.1; 618 aa, + strand): lasso peptide isopeptide bond-forming cyclase. predicted role: biosynthetic; domains Asn_synthase
- SGLAU_RS30635 (WP_043505823.1; 84 aa, + strand): lasso peptide biosynthesis PqqD family chaperone. predicted role: biosynthetic, additional; domains Stand_Alone_Lasso_RRE, Lasso_Fused_RRE, PF05402
- SGLAU_RS30640 (WP_043505824.1; 144 aa, + strand): lasso peptide biosynthesis B2 protein. predicted role: biosynthetic; domains PF13471
- SGLAU_RS30645 (WP_052414171.1; 575 aa, + strand): ABC transporter ATP-binding protein. predicted role: transport

References: PMID 28244986